MNXR149210: R05392

Reaction: (2E,4E)-2,5-dichloromuconate (MNXM5442) = cis-2-chloro-4-carboxymethylenebut-2-en-1,4-olide (MNXM732937) + chloride (MNXM735978)
Mass and charge balanced.
Compounds:
- (2E,4E)-2,5-dichloromuconate (MNXM5442; chebi:19375), C6H2Cl2O4, charge -2, SMILES O=C([O-])/C(Cl)=C\C=C(\Cl)C(=O)[O-]
- cis-2-chloro-4-carboxymethylenebut-2-en-1,4-olide (MNXM732937; chebi:57681), C6H2ClO4, charge -1, SMILES O=C([O-])/C=C1\C=C(Cl)C(=O)O1
- chloride (MNXM735978; chebi:17996), Cl, charge -1, SMILES [Cl-]
EC numbers: 5.5.1.7 (chloromuconate cycloisomerase)

The same reaction in each source database:
- ModelSEED rxn03693 (R05392): Cl- + trans-2-Chlorodienelactone = 2,5-Dichloro-cis,cis-muconate
